Curated chemical-gene interactions, Comparative Toxicogenomics Database
Organism: Sus scrofa

Interactions in context:
- the compound inhibits the reaction [oxophenylarsine inhibits the reaction [INS protein results in increased uptake of 2-(methylamino)isobutyric acid]] (PMID 1928324)

Compound: Dimercaprol (MeSH D004112)
